Pathway figure: Hypothalamic de novo ceramides synthesis in obesity and associated metabolic disorders
Paper: Role of hypothalamic de novo ceramides synthesis in obesity and associated metabolic disorders. Christophe Magnan, et al. Mol Metab. 2021 Nov;53:101298. PMC8353504, F1
Candidate Homo sapiens genes, from OCR of the figure and alias matching: CPT1C, AGRP, NPY, CPT1A

Caption: Role of CPT1 isoforms in the regulation of food intake by fatty acids. When the AMPK pathway is activated by grhelin, the resulting decrease of malonyl-CoA levels relieves its inhibitory action on CPT1a, and therefore, favours FA oxidation in mitochondria. Decrease of malonyl-CoA also favours the entry of FA through CPT1c in ER and their metabolism into ceramide. Both the increase of FA mitochondrial oxidation and de novo ceramide synthesis stimulate the expression of orexigenic neuropeptides AgRP and NPY, which increased food intake. In contrast, the inhibition of AMPK by leptin results in the increase of malonyl-CoA levels, and inhibition of FA oxidation and ceramide synthesis, and therefore, decrease food intake. Red arrow: inhibition; blue arrow: stimulation. AMPK: AMP-dependent protein kinase; AgRP: agouti-related protein; CPT1: carnitine palmitoyl-transferase; ER: endoplasmic reticulum; FA: fatty acid; NPY: neuropeptide Y.
